Curated chemical-gene interactions, Comparative Toxicogenomics Database
Organism: Carassius auratus ssp. 'Pengze'

The compound affects the expression of mRNA:
- CAT, GPX1, SOD1 (PMID 23462276)

The compound affects the activity of protein:
- CAT (PMID 23462276)

Compound: chromium hexavalent ion (MeSH C074702)
